A KEGG ortholog group

## Pathways
Efferocytosis (map04148)

## Diseases
Subcutaneous panniculitis-like T-cell lymphoma (H02661)

## Functional classification
KEGG Orthology (KO) > Brite Hierarchies > Protein families: signaling and cellular processes > CD molecules
CD molecules > Proteins

The ortholog described above: hepatitis A virus cellular receptor 2
KEGG ortholog K20414
Symbol: HAVCR2, CD366

## Genes in model organisms
Homo sapiens (human): HAVCR2
Mus musculus (house mouse): Havcr2
Rattus norvegicus (rat): Havcr2

## References
Monney L et al. Th1-specific cell surface protein Tim-3 regulates macrophage activation and severity of an autoimmune disease. Nature 415:536-41 (2002) doi:10.1038/415536a
